Cfh Hc PMID:16769899
Organism: Mus musculus
Type: Gene Ontology causal activity model

Activities:
1. activity of Cfh [genetic interaction: PMID 16769899]
   is causally upstream of or within step 2 (kidney development) [genetic interaction: PMID 16769899]
2. kidney development
   input: Hc [PMID 16769899]
3. activity of Cfh [genetic interaction: PMID 16769899]
   is causally upstream of or within step 4 (neutrophil homeostasis) [genetic interaction: PMID 16769899]
4. neutrophil homeostasis
   input: Hc [PMID 16769899]
5. activity of Cfh [genetic interaction: PMID 16769899]
   is causally upstream of or within step 6 (glomerulus development) [genetic interaction: PMID 16769899]
6. glomerulus development
   input: Hc [PMID 16769899]
7. activity of Hc [genetic interaction: PMID 16769899]
   is causally upstream of or within step 8 (glomerulus development) [genetic interaction: PMID 16769899]
8. glomerulus development
   input: Cfh [PMID 16769899]
9. activity of Hc [genetic interaction: PMID 16769899]
   is causally upstream of or within step 10 (neutrophil homeostasis) [genetic interaction: PMID 16769899]
10. neutrophil homeostasis
   input: Cfh [PMID 16769899]
11. activity of Hc [genetic interaction: PMID 16769899]
   is causally upstream of or within step 12 (kidney development) [genetic interaction: PMID 16769899]
12. kidney development
   input: Cfh [PMID 16769899]

Gene products: Cfh, Hc